RAMP1 (receptor (G protein-coupled) activity modifying protein 1)
Signalling relations curated in SPIKE. Organism: Homo sapiens.

- Interacts with: CALCRL (Y2H) [PMID 17145710]